Peroxisomal long-chain fatty acid import protein 2 (PXA1, YPL147W, UniProt P41909); also called Peroxisomal ABC transporter 1

Organism: Saccharomyces cerevisiae S288C
Location: Peroxisome membrane; Multi-pass membrane protein
General function: Involved in transport
Specific function: Involved in the import of activated long-chain fatty acids from the cytosol to the peroxisomal matrix

Metabolites:
stearic acid

Gene Ontology:
Component: cell part; membrane; membrane part; intrinsic to membrane; integral to membrane
Function: nucleotide binding; transporter activity; transmembrane transporter activity; active transmembrane transporter activity; catalytic activity; hydrolase activity; hydrolase activity, acting on acid anhydrides; hydrolase activity, acting on acid anhydrides, in phosphorus-containing anhydrides; binding; primary active transmembrane transporter activity; nucleoside binding; P-P-bond-hydrolysis-driven transmembrane transporter activity; purine nucleoside binding; ATPase activity, coupled to transmembrane movement of substances; adenyl nucleotide binding; pyrophosphatase activity; adenyl ribonucleotide binding; nucleoside-triphosphatase activity; ATP binding; ATPase activity
Process: transmembrane transport; establishment of localization; transport

References:
PMID 7597071, PMID 8647887, PMID 8948103, PMID 9169875, PMID 8670886